BUB1B: pathway-derived functional interactions
Reactome functional interaction network. Organism: Homo sapiens.

- BUB1B acts on [catalysis, same complex, shared input] RPS27A, UBA52, UBB, UBC.
- BUB1B acts on and is acted on by [activation, catalysis, same complex, shared input] CDK1.
- BUB1B acts on and is acted on by [catalysis, same complex, shared input] ANAPC1, ANAPC10, ANAPC11, ANAPC15, ANAPC16, ANAPC2, ANAPC4, ANAPC5, ANAPC7, BUB3, CDC16, CDC20, CDC23, CDC26, CDC27, MAD2L1, UBE2C, UBE2D1, UBE2E1, UBE2S.
- BUB1B is acted on by [activation, catalysis, same complex, shared input] PLK1.
- BUB1B is acted on by [activation, catalysis] CCNB1.
- BUB1B is acted on by [catalysis] ADRM1, CCNB2, ESPL1, PSMA1, PSMA2, PSMA3, PSMA4, PSMA5, PSMA6, PSMA7, PSMB1, PSMB2, PSMB3, PSMB4, PSMB5, PSMB6, PSMB7, PSMC1, PSMC2, PSMC3, PSMC4, PSMC5, PSMC6, PSMD1, PSMD11, PSMD12, PSMD13, PSMD14, PSMD2, PSMD3, PSMD6, PSMD7, PSMD8, SEM1.
- BUB1B is functionally linked, without direction, to [same complex, same reaction, shared input] CDC42, DIAPH2.
- BUB1B is functionally linked, without direction, to [same complex, shared input] AHCTF1, AURKB, B9D2, BIRC5, BUB1, CDCA5, CDCA8, CENPA, CENPC, CENPE, CENPF, CENPH, CENPI, CENPK, CENPL, CENPM, CENPN, CENPO, CENPP, CENPQ, CENPS, CENPT, CENPU, CKAP5, CLASP1, CLASP2, CLIP1, DSN1, DYNC1H1, DYNC1I1, DYNC1I2, DYNC1LI1, DYNC1LI2, DYNLL1, DYNLL2, EML4, ERCC6L, INCENP, ITGB3BP, KIF18A, KIF2A, KIF2B, KIF2C, KNL1, KNTC1, MAD1L1, MAPRE1, MIS12, NDC80, NDE1, NDEL1, NEK2, NSL1, NUDC, NUF2, NUP107, NUP133, NUP160, NUP37, NUP43, NUP85, NUP98, PAFAH1B1, PDS5A, PDS5B, PMF1, PPP1CC, RAD21, RANBP2, RANGAP1, RCC2, RPS27, SEC13, SEH1L, SGO1, SGO2, SKA1, SKA2, SMC1A, SMC3, SPC24, SPC25, SPDL1, STAG1, STAG2, TAOK1, WAPL, XPO1, ZW10, ZWILCH, ZWINT.